SARA is a negative regulator of the TGFB pathway during early neuronal development
Fine-Tuning the TGFβ Signaling Pathway by SARA During Neuronal Development. Victoria Rozés-Salvador, et al. Front Cell Dev Biol. 2020;8:550267. PMC7494740, F5

SARA is a negative regulator of the TGFβ pathway during early neuronal development. Schematic representation of the working model. SARA basally controls the deactivation of TβRI through the recruitment of the inhibitory complex PP1c/GADD34 in the endosomes of polarizing neurons. The loss of function of SARA by the dominant-negative SARA-F728A mutant, overactivated the TGFβ pathway. This functionally impacts neuronal development, promoting axonal growth, and cortical migration of neurons during brain development.

Candidate Homo sapiens genes, from OCR of the figure and alias matching: RAB8A, RAB2A, RAB3A, RAB4A, RAB5A, RAB6A, RAB13, RAB27B, RAB5C, RAB7A, RAB33A, RAB9A, RAB36, RAB10, RAB40B, RAB32, RAB35, RAB31, RABL2B, RAB18, RAB38, RAB26, RAB9B, RAB14, RAB23, RAB8B, RAB24, RAB25, RAB22A, RAB1B, RAB33B, RAB40A, RAB40AL, RAB37, RAB7B, RAB41, RAB44, RAB1A, RAB3B, RAB5B, RAB27A, RAB11A, RAB29, RAB11B, RAB28, RAB3D, RABL2A, RAB21, RAB30, RAB6B, RAB4B, RAB39A, RAB20, RAB40C, RAB17, IFT22, RAB34, RAB6C, RAB2B, RAB42, RAB3C, RAB39B, RAB12, RABL3, RAB43, RAB15, RAB19, TGFBR1, TGFB1, TGFB2, TGFB3, PPP1CC, PPP1R15A, SMAD1, SMAD2, SMAD5, SMAD6, SMAD9, SMAD3, SMAD4, SMAD7, TGFBR2
